# References for The CLC-K Accessory Subunit, Barttin, (Barttin) Family (TC 8.A.53)

Elrharchi, S., Z. Riahi, S. Salime, H. Nahili, H. Rouba, M. Kabine, C. Bonnet, C. Petit, and A. Barakat. (2018). Two novel homozygous missense mutations identified in the BSND gene in Moroccan patients with Bartter''s syndrome. Int J Pediatr Otorhinolaryngol 113: 46-50.
Scholl, U., S. Hebeisen, A.G. Janssen, G. M├╝ller-Newen, A. Alekov, and C. Fahlke. (2006). Barttin modulates trafficking and function of ClC-K channels. Proc. Natl. Acad. Sci. USA 103: 11411-11416.
Wojciechowski D., Fischer M. and Fahlke C. (2015). Tryptophan Scanning Mutagenesis Identifies the Molecular Determinants of Distinct Barttin Functions. J Biol Chem. 290(30):18732-43.
Wojciechowski, D., S. Thiemann, C. Schaal, A. Rahtz, J. de la Roche, B. Begemann, T. Becher, and M. Fischer. (2018). Activation of renal ClC-K chloride channels depends on an intact N terminus of their accessory subunit barttin. J. Biol. Chem. 293: 8626-8637.